# plasma kallikrein
EC 3.4.21.34
Class: Hydrolases > Acting on peptide bonds (peptidases) > Serine endopeptidases
Also called: serum kallikrein; kininogenin; kallikrein I; kallikrein II; kininogenase; kallikrein; callicrein; glumorin; padreatin; padutin; kallidinogenase; bradykininogenase; panceatic kallikrein; onokrein P; dilminal D; depot-Padutin; urokallikrein; urinary kallikrein

Reaction:
* Selective cleavage of some Arg! and Lys! bonds, including Lys!Arg and Arg!Ser in (human) kininogen to release bradykinin

Comment:
* Formed from plasma prokallikrein (Fletcher factor) by factor XIIa. Activates coagulation factors XII, VII and plasminogen. Selective for Arg > Lys in P1, in small molecule substrates.

Orthologs:
* plasma kallikrein (KLKB1, K01324): human KLKB1

History:
* EC 3.4.21.34 created 1965 as EC 3.4.4.21, transferred 1972 to EC 3.4.21.8, part transferred 1981 to EC 3.4.21.34

References:
* Heimark RL and Davie EW. Bovine and human plasma prekallikrein. Methods Enzymol 80 Pt C:157-72 (1981) PMID:6918767
* McRae BJ et al. Mapping the active sites of bovine thrombin, factor IXa, factor Xa, factor XIa, factor XIIa, plasma kallikrein, and trypsin with amino acid and peptide thioesters: development of new sensitive substrates. Biochemistry 20:7196-206 (1981) PMID:6976185
* Silverberg M and Kaplan AP. Prekallikrein. Methods Enzymol 163:85-95 (1988) PMID:3237096
* Seidah NG et al. The cDNA structure of rat plasma kallikrein. DNA 8:563-74 (1989) PMID:2598771
* Tsuda Y et al. Synthesis of tripeptide chloromethyl ketones and examination of their inhibitory effects on plasmin and plasma kallikrein. Chem Pharm Bull (Tokyo) 37:3108-11 (1989) PMID:2534361
